# 1-[[4-(1,4,8,11-tetrazacyclotetradec-1-ylmethyl)phenyl]methyl]-1,4,8,11-tetrazacyclotetradecane
Type: chemical
Organism: Homo sapiens
Identifier: CHEBI:125354

Targets:
- 1-[[4-(1,4,8,11-tetrazacyclotetradec-1-ylmethyl)phenyl]methyl]-1,4,8,11-tetrazacyclotetradecane (chemical) down-regulates CXCR4 by chemical inhibition. Other